Organism: Saccharomyces cerevisiae S288C
EC: 2.7.12.2
General function: signal transduction involved in filamentous growth
Specific function: Serine/threonine protein kinase required for cell-type-specific transcription and signal transduction in yeast. It is thought that it is phosphorylated by the ste11 protein kinase and that it can phosphorylate the FUS3 and or KSS1 kinases.

Gene Ontology:
Function: protein phosphorylation; pseudohyphal growth; regulation of transposition, RNA-mediated; signal transduction involved in filamentous growth; ATP binding; cytoplasm; mating projection tip; MAP kinase kinase activity; receptor signaling protein serine/threonine kinase activity; activation of MAPK activity involved in conjugation with cellular fusion; invasive growth in response to glucose limitation; MAPK cascade involved in cell wall organization or biogenesis; MAPK cascade involved in conjugation with cellular fusion

Protein: Serine/threonine-protein kinase STE7 (STE7, YDL159W, UniProt P06784)